Target: DUSP16
Organism: Homo sapiens
Identifier: Q9BY84
Protein name: Dual specificity protein phosphatase 16

Regulation collected from pathway and interaction resources:
MAPK14 (Mitogen-activated protein kinase 14) inhibits DUSP16 [HINT, HPRD, InnateDB, IntAct, Lit-BM-17, PhosphoPoint, SPIKE, SignaLink3; PMID 11359773, 27880917, 33961781, 11489891, 14586399, 12794087, 20936779, 26186194, 23926106]
MAPK9 (Mitogen-activated protein kinase 9) acts on DUSP16 [HINT, HPRD, HuRI, InnateDB, IntAct, PhosphoPoint; PMID 11359773, 14699111, 27880917, 32707033, 33961781, 32296183]
MAPK1 (Mitogen-activated protein kinase 1) activates DUSP16 [HINT, HPRD, HPRD-phos, InnateDB, Kinexus, PhosphoNetworks, PhosphoPoint, PhosphoSite, SIGNOR, Wang, dbPTM, iPTMnet, phosphoELM; PMID 11359773, 11489891, 12794087, 15689616]
MAPK8 (Mitogen-activated protein kinase 8) acts on DUSP16 [HINT, HPRD, HuRI, InnateDB, PhosphoPoint; PMID 26988444, 33961781, 11489891, 11359773]
MAPK10 (Mitogen-activated protein kinase 10) acts on DUSP16 [HPRD, PhosphoPoint; PMID 11359773]
MAPK11 (Mitogen-activated protein kinase 11) acts on DUSP16 [HPRD, PhosphoPoint; PMID 11359773]
FOXP3 (Forkhead box protein P3) regulates transcription of DUSP16 [HTRIdb; PMID 20554955]
Phosphorylation at Ser446 by MAPK1 [HPRD, KEA, PhosphoNetworks, PhosphoSite, SIGNOR, dbPTM, phosphoELM; PMID 12794087, 15689616]

Intercellular roles and location: intracellular, transmembrane
SignaLink pathways: Receptor tyrosine kinase